Reaction: (4S)-limonene (MNXM1372148) + H(+) (MNXM1) + O2 (MNXM735438) + NADPH (MNXM738702) = NADP(+) (MNXM5) + (4S)-perillyl alcohol (MNXM731537) + H2O (WATER)
Mass and charge balanced.
Compounds:
- (4S)-limonene (MNXM1372148; chebi:15383), C10H16, charge 0, SMILES C=C(C)[C@@H]1CC=C(C)CC1
- H(+) (MNXM1; mnx:PROTON), H, charge 1, SMILES [H+]
- O2 (MNXM735438; chebi:15379), O2, charge 0, SMILES O=O
- NADPH (MNXM738702; chebi:57783), C21H26N7O17P3, charge -4, SMILES NC(=O)C1=CN([C@@H]2O[C@H](COP(=O)([O-])OP(=O)([O-])OC[C@H]3O[C@@H](N4C=NC5=C4N=CN=C5N)[C@H](OP(=O)([O-])[O-])[C@@H]3O)[C@@H](O)[C@H]2O)C=CC1
- NADP(+) (MNXM5; chebi:58349), C21H25N7O17P3, charge -3, SMILES NC(=O)C1=CC=C[N+]([C@@H]2O[C@H](COP(=O)([O-])OP(=O)([O-])OC[C@H]3O[C@@H](N4C=NC5=C4N=CN=C5N)[C@H](OP(=O)([O-])[O-])[C@@H]3O)[C@@H](O)[C@H]2O)=C1
- (4S)-perillyl alcohol (MNXM731537; chebi:10782), C10H16O, charge 0, SMILES C=C(C)[C@@H]1CC=C(CO)CC1
- H2O (WATER; mnx:WATER), H2O, charge 0, SMILES [H]O[H]

The same reaction in each source database:
- ModelSEED: NADPH + O2 + H+ + Limonene = H2O + NADP + Perillyl alcohol
- VMH: O2 + h + Nicotinamide adenine dinucleotide phosphate - reduced + limonene => Water + Nicotinamide adenine dinucleotide phosphate + perillyl alcohol

Names: (-)-Limonene,NADPH:oxygen oxidoreductase (7-hydroxylating); (-)-limonene 7-monooxygenase; (-)-limonene hydroxylase; (-)-limonene monooxygenase; (-)-limonene,NADPH:oxygen oxidoreductase (7-hydroxylating); (S)-limonene 7-monooxygenase; (S)-limonene,NADPH:oxygen oxidoreductase (7-hydroxylating); R02470
EC numbers: 1.14.13.49 (Transferred entry: 1.14.14.52)
Source identifiers: ModelSEED rxn01788, VMH P4502C93
MetaNetX MNXR145865
